A mathematical model (Bacillus subtilis)

Compartments: Biofilm (size 1) BTO:0002690

Species
- Gp: initial 1; CHEBI:32484
- Ai: initial 1; CHEBI:16134
- Am: initial 1; CHEBI:16134
- Ap: initial 1; CHEBI:16134
- Gm: initial 1; CHEBI:32484
- Gi: initial 1; CHEBI:32484

Reactions
1. Positive feedback of Gp on itself: (nothing) => Gp
   rate = Biofilm * function_for_positive_feedback_of_Gp_on_itself(k1, Ge, Gp)
   NCIT:C82652
2. Gp diffusion to the interior cells: Gp => Gm
   rate = Biofilm * function_Gp_diffusion_to_the_interior_cells(k4, Gp)
   NCIT:C82333, GO:0022803
3. Biomass production: Gp => (nothing)
   modifier: Ap (raises the rate)
   rate = Biofilm * function_for_biomass_production(k2, Ap, Gp)
4. Diffusion of Ammonia from interior to middle layer: Ai => Am
   rate = Biofilm * function_for_diffusion_of_Ammonia_from_interior_to_middle_layer(k3, Ai)
   GO:0022803, NCIT:C82333
5. Production of Ammonia using Glutamate by inner cells: Gi => Ai
   rate = Biofilm * function_for_production_of_Ammonia_using_Glutamate_by_inner_cells(k5, Gi)
6. Ammonia diffusion from middle layer to periphery: Am => Ap
   rate = Biofilm * function_for_ammonia_diffusion_from_middle_layer_to_periphery(k3, Am)
   GO:0022803
7. loss of Ammonia du to diffusion to the environment: Ap => (nothing)
   rate = Biofilm * function_for_loss_of_Ammonia_du_to_diffusion_to_the_environment(k3, Ap)
   GO:0022803
8. Diffusion of Glutamate from middle to interior layer: Gm => Gi
   rate = Biofilm * function_for_diffusion_of_Glutamate_from_middle_to_interior_layer(k4, Gm)
   GO:0022803
9. Production of Ammonia in middle layer using glutamate: Gm => Am
   rate = Biofilm * function_for_production_of_Ammonia_in_middle_layer_using_glutamate(k5, Gm)
10. Use of glutamate in middle layer for biomass production: Gm => (nothing)
   modifier: Am (raises the rate)
   rate = Biofilm * function_for_use_of_glutamate_in_middle_layer_for_biomass_production(k2, Am, Gm)

Functions
- function_for_biomass_production(k2, Ap, Gp) = k2 * Ap * Gp
- function_for_diffusion_of_Ammonia_from_interior_to_middle_layer(k3, Ai) = k3 * Ai
- function_for_production_of_Ammonia_using_Glutamate_by_inner_cells(k5, Gi) = k5 * Gi
- function_Gp_diffusion_to_the_interior_cells(k4, Gp) = k4 * Gp
- function_for_positive_feedback_of_Gp_on_itself(k1, Ge, Gp) = k1 * Ge * Gp
- function_for_ammonia_diffusion_from_middle_layer_to_periphery(k3, Am) = k3 * Am
- function_for_loss_of_Ammonia_du_to_diffusion_to_the_environment(k3, Ap) = k3 * Ap
- function_for_diffusion_of_Glutamate_from_middle_to_interior_layer(k4, Gm) = k4 * Gm
- function_for_production_of_Ammonia_in_middle_layer_using_glutamate(k5, Gm) = k5 * Gm
- function_for_use_of_glutamate_in_middle_layer_for_biomass_production(k2, Am, Gm) = k2 * Am * Gm

Parameters
k1 = 0.34 (mmol/l*h)^-1; k2 = 5.3 (mmol/l*h)^-1; k3 = 4 h^-1; k4 = 2 1/h; k5 = 2.3 1/h; Ge = 30 mmol/l

This is Garde2020 - metabolic oscillations in Bacillus subtilis biofilms (BioModels BIOMD0000001053).

Organism: Bacillus subtilis
Publication: doi:10.1038/s41598-020-62526-6
Annotated as: GO:0008152, GO:0019222